Ortholog: TRAF-interacting protein with FHA domain-containing protein A
KEGG ortholog K23826
Symbol: TIFA

## Pathways
  Shigellosis (map05131)

## Genes in model organisms
  Homo sapiens (human): TIFA
  Mus musculus (house mouse): Tifa
  Rattus norvegicus (rat): Tifa
  Danio rerio (zebrafish): tifa

## References
  Takatsuna H et al. Identification of TIFA as an adapter protein that links tumor necrosis factor receptor-associated factor 6 (TRAF6) to interleukin-1 (IL-1) receptor-associated  kinase-1 (IRAK-1) in IL-1 receptor signaling. J Biol Chem 278:12144-50 (2003) doi:10.1074/jbc.M300720200
